EC 3.4.21.39: chymase (BRENDA) (part 1 of 8)
Reaction: preferential cleavage: Phe-/- > Tyr-/- > Trp-/- > Leu-/-
Class: Hydrolases > Acting on peptide bonds (peptidases) > Serine endopeptidases
Synonyms: alpha-chymase, beta-chymase, CAGE, Chy, chymase, chymase 1, chymostatin sensitive angiotensin generating enzyme, chymotrypsin-like protease, chymotryptic mast cell peptidase, CLP, CMA, CMA1, HAM1, mast cell chymase, mast cell chymases 4, mast cell protease, mast cell protease 1, mast cell protease 4, mast cell protease I, mast cell protease-2, mast cell protease-4, mast cell specific chymase, mast cell-derived chymase, mast-cell-derived chymase, MC chymase, MC protease 4, MC-chymase, MC-derived chymase, MC-specific chymase, MCC, MCP-1, MCP-2, MCP-4, MCP-5, MCP-8, MCP2, MCP4, Mcpt, MCPT-4, MCPT4, MMCP-1, mucosal mast cell protease, mucosal mast cell protease-1, proteinase, mast cell serine, chymase, RMCP I, skeletal muscle protease, skin chymotryptic proteinase

Protein:
- Rattus norvegicus, Canis lupus familiaris, Homo sapiens, Sus scrofa, Mesocricetus auratus, Cricetinae, Mus musculus [Kido 1985, Powers 1985, Yoshida 1980, Trong 1987, Sayama 1987, Kokkonen 1986, Kido 1984, Fink 1986, Katunuma 1986, Johnson 1986, Fukusen 1985, Yurt 1977, Pereira 1999, Takao 1999, Takai 1997, Pejler 1995, Sukenaga 1993, Schechter 1993, McGrath 1997b, Waldeck 1997, Schechter 1989, Takai 1996, Caughey 1990, Woodward 1998, Takao 2001]
- further papers [Muilenburg 2002, Akahoshi 2001a, Neumann 2001, Fukami 2000, Ferry 2001, Tani 2004, Akahoshi 2001b, Akahoshi 2001c, Lockhart 2005, Schiemann 2006, Anon 2005, Tchougounova 2005, Orito 2004, Heikkilae 2008, Tanaka 2007, Maruoka 2007, Bacani 2006, Furubayashi 2008, Terakawa 2006, Leskinen 2006, Gallwitz 2006, Gallwitz 2007, Caughey 2007, Hirata 2007, Zanini 2007]
- further papers [Caughey 2008, Omoto 2006, Lee-Rueckert 2008, Greco 2007, Miyazaki 2006a, Jin 2007, Sharma 2007, Zhao 2008, Andersson 2008a, Andersson 2008b, Miyazaki 2006b, Wang 2007, Vaali 2006, Chen 2010a, Inoue 2008, Belkowski 2008, Prosser 2009, Terakawa 2008, Cristovam 2008, Magnusson 2009, Wong 2009, Andersson 2009, Firth 2008, Sugimoto 2008, Hossny 2008]
- further papers [Guillabert 2008, Simard 2009, Amano 2009, McEuen 2008, Togawa 2009, DOrleans-Juste 2008, Belkowski 2009, Tashiro 2010, Wei 2010, Chen 2010b, Takai 2009, Kawarai 2010, Bot 2011, Andersson 2010, Korkmaz 2011, Gallwitz 2010, Akahoshi 2011, Kosanovic 2013, Dong 2014, Smith 2014, Chu 2019, de Souza Junior 2015, Lipitsae 2019, Gendrin 2018, Sansoe 2016]
- further papers [Thorpe 2018, Chang 2018]
- 5 enzyme forms: MMCP-1A to MMCP-1E; Mus musculus [Newlands 1993]
- chymases with Val199 are found only in animals expressing multiple chymases, consistent with the premise that their substrate specificity differs from that of chymases with Gly199; Cricetinae, Meriones unguiculatus, Mus musculus, Rattus norvegicus [Solivan 2002]
- patients treated for breast cancer with surgery and radiotherapy; Homo sapiens [Riekki 2004]
- patients with macular holes, proliferative diabetic retinopathy, idiopathic epiretinal membrane, or rhegmatogenous retinal detachment; Homo sapiens [Maruichi 2004]
- short-tailed opossum; Monodelphis domestica [Reimer 2008]
- CMA1 (A7WPL7); Cavia porcellus [Nabe 2013]
- CMA1 (A7WPL7) (precursor); Cavia porcellus [Caughey 2008]
- CMA1 (P23946); Homo sapiens [McGrath 1997a, Roy 2014, Takai 2012, Ahooghalandari 2013, Wang 2012, Dubey 2016, Futamura-Takahashi 2018]
- Mcpt4 (P21812); Mus musculus [Piliponsky 2012, Roy 2014, Reber 2014, Houde 2013, Beghdadi 2013, Waern 2013, de Souza 2012]
- P79204; Ovis aries [Fu 2019]

References:
[Kido 1985] Kido, H.; Fukusen, N.; Katunuma, N. Chymotrypsin- and trypsin-type serine proteases in rat mast cells: properties and functions (1985), Arch. Biochem. Biophys., 239, 436-443.
[Powers 1985] Powers, J.C.; Tanaka, T.; Harper, J.W.; Minematsu, Y.; Barker, L.; Lincoln, D.; Crumley, K.V.; Fraki, J.E.; Schechter, N.M.; Lazarus, G.G.; Nakajima, K.; Nakashino, K.; Neurath, H.; Woodbury, R.G. Mammalian chymotrypsin-like enzymes. Comparative reactivities of rat mast cell proteases, human and dog skin chymases, and human cathepsin G with peptide 4-nitroanilide substrates and with peptide chloromethyl ketone and sulfonyl fluoride inhibitors (1985), Biochemistry, 24, 2048-2058.
[Yoshida 1980] Yoshida, N.; Everitt, M.T.; Neurath, H.; Woodbury, R.G.; Powers, J.C. Substrate specificity of two chymotrypsin-like proteases from rat mast cells. Studies with peptide 4-nitroanilides and comparison with cathepsin G (1980), Biochemistry, 19, 5799-5804.
[Trong 1987] Trong, H.L.; Parmelee, D.C.; Walsh, K.A.; Neurath, H.; Woodbury, R.G. Amino acid sequence of rat mast cell protease I (chymase) (1987), Biochemistry, 26, 6988-6994.
[Sayama 1987] Sayama, S.; Iozzo, R.V.; Lazarus, G.S.; Schechter, N.M. Human skin chymotrypsin-like proteinase chymase. Subcellular localization to mast cell granules and interaction with heparin and other glycosaminoglycans (1987), J. Biol. Chem., 262, 6808-6815.
[Kokkonen 1986] Kokkonen, J.O.; Vartiainen, M.; Kovanen, P.T. Low density lipoprotein degradation by secretory granules of rat mast cells. Sequential degradation of apolipoprotein B by granule chymase and carboxypeptidase A (1986), J. Biol. Chem., 261, 16067-16072.
[Kido 1984] Kido, H.; Fukusen, N.; Katunuma, N. Inhibition of chymase activity by long chain fatty acids (1984), Arch. Biochem. Biophys., 230, 610-614.
[Fink 1986] Fink, E.; Nettelbeck, R.; Fritz, H. Inhibition of mast cell chymase by eglin c and antileukoprotease (HUSI-I). Indications for potential biological functions of these inhibitors (1986), Biol. Chem. Hoppe-Seyler, 367, 567-571.
[Katunuma 1986] Katunuma, N.; Fukusen, N.; Kido, H. Biological functions of serine proteases in the granules of rat mast cells (1986), Adv. Enzyme Regul., 25, 241-255.
[Johnson 1986] Johnson, L.A.; Moon, K.E.; Eisenberg, M. Purification to homogeneity of the human skin chymotryptic proteinase chymase (1986), Anal. Biochem., 155, 358-364.
[Fukusen 1985] Fukusen, N.; Kido, H.; Katunuma, N. Inhibition of chymase activity by phosphoglycerides (1985), Arch. Biochem. Biophys., 237, 118-123.
[Yurt 1977] Yurt, R.; Austen, K.F. Preparative purification of the rat mast cell chymase: characterization and interaction with granule components (1977), J. Exp. Med., 146, 1405-1419.
[Pereira 1999] Pereira, P.J.B.; Wang, Z.M.; Rubin, H.; Huber, R.; Bode, W.; Schechter, N.M.; Strobl, S. The 2.2 A crystal structure of human chymase in complex with succinyl-Ala-Ala-Pro-Phe-chloromethylketone: structural explanation for its dipeptidyl carboxypeptidase specificity (1999), J. Mol. Biol., 286, 163-173.
[McGrath 1997a] McGrath, M.E.; Mirzadegan, T.; Schmidt, B.F. Crystal structure of phenylmethanesulfonyl fluoride-treated human chymase at 1.9 A (1997), Biochemistry, 36, 14318-14324.
[Takao 1999] Takao, K.; Takai, S.; Shiota, N.; Song, K.; Nishimura, K.; Ishihara, T.; Miyazaki, M. Lack of effect of carbohydrate depletion on some properties of human mast cell chymase (1999), Biochim. Biophys. Acta, 1427, 74-81.
[Takai 1997] Takai, S.; Shiota, N.; Sakaguchi, M.; Muraguchi, H.; Matsumura, E.; Miyazaki, M. Characterization of chymase from human vascular tissues (1997), Clin. Chim. Acta, 265, 13-20.
[Pejler 1995] Pejler, G.; Berg, L. Regulation of rat mast cell protease 1 activity. Protease inhibition is prevented by heparin proteoglycan (1995), Eur. J. Biochem., 233, 192-199.
[Sukenaga 1993] Sukenaga, Y.; Kido, H.; Neki, A.; Enomoto, M.; Ishida, K.; Takagi, K.; Katunuma, N. Purification and molecular cloning of chymase from human tonsils (1993), FEBS Lett., 323, 119-122.
[Newlands 1993] Newlands, G.F.Y.; Knox, D.P.; Pirie-Sheperd, S.R.; Miller, H.R.P. Biochemical and immunological characterization of multiple glycoforms of mouse mast cell protease 1: comparison with an isolated murine serosal mast cell protease (MMCP-4) (1993), Biochem. J., 294, 127-135.
[Schechter 1993] Schechter, N.M.; Jordan, L.M.; James, A.M.; Cooperman, B.S.; Wang, Z.; Rubin, H. Reaction of human chymase with reactive site variants of alpha 1-antichymotrypsin. Modulation of inhibitor versus substrate properties (1993), J. Biol. Chem., 268, 23626-23633.
[McGrath 1997b] McGrath, M.E.; Osawa, A.E.; Barnes, M.G.; Clark, J.M.; Mortara, K.D.; Schmidt, B.F. Production of crystallizable human chymase from a Bacillus subtilis system (1997), FEBS Lett., 413, 486-488.
[Waldeck 1997] Waldeck, K.; Lindberg, B.F.; Persson, K.; Andersson, K.E. Characterization of angiotensin II formation in human isolated bladder by selective inhibitors of ACE and human chymase: a functional and biochemical study (1997), Br. J. Pharmacol., 121, 1081-1086.
[Schechter 1989] Schechter, N.M.; Sprows, J.L.; Schoenberger, O.L.; Lazarus, G.S.; Cooperman, B.S.; Rubin, H. Reaction of human skin chymotrypsin-like proteinase chymase with plasma proteinase inhibitors (1989), J. Biol. Chem., 264, 21308-21315.
[Takai 1996] Takai, S.; Shiota, N.; Yamamoto, D.; Okunishi, H.; Miyazaki, M. Purification and characterization of angiotensin II-generating chymase from hamster cheek pouch (1996), Life Sci., 58, 591-597.
[Caughey 1990] Caughey, G.H.; Raymond, W.W.; Vanderslice, P. Dog mast cell chymase: molecular cloning and characterization (1990), Biochemistry, 29, 5166-5171.
[Woodward 1998] Woodward, S.L.; Fraser, S.A.; Winkler, U.; Jackson, D.S.; Kam, C.M.; Powers, J.C.; Hudig, D. Purification and characterization of lymphocyte chymase I, a granzyme implicated in perforin-mediated lysis (1998), J. Immunol., 160, 4988-1993.
[Takao 2001] Takao, K.; Takai, S.; Ishihara, T.; Mita, S.; Miyazaki, M. Isolation of chymase complexed with physiological inhibitor similar to secretory leukocyte protease inhibitor (SLPI) from hamster cheek pouch tissues (2001), Biochim. Biophys. Acta, 1545, 146-152.
[Muilenburg 2002] Muilenburg, D.J.; Raymond, W.W.; Wolters, P.J.; Caughey, G.H. Lys40 but not Arg143 influences selectivity of angiotensin conversion by human alpha-chymase (2002), Biochim. Biophys. Acta, 1596, 346-356.
[Akahoshi 2001a] Akahoshi, F.; Ashimori, A.; Yoshimura, T.; Imada, T.; Nakajima, M.; Mitsutomi, N.; Kuwahara, S.; Ohtsuka, T.; Fukaya, C.; Miyazaki, M.; Nakamura, N. Non-peptidic inhibitors of human chymase. Synthesis, structure-activity relationships, and pharmacokinetic profiles of a series of 5-amino-6-oxo-1,6-dihydropyrimidine-containing trifluoromethyl ketones (2001), Bioorg. Med. Chem., 9, 301-315.
[Neumann 2001] Neumann, U.; Schechter, N.M.; Gutschow, M. Inhibition of human chymase by 2-amino-3,1-benzoxazin-4-ones (2001), Bioorg. Med. Chem., 9, 947-954.
[Fukami 2000] Fukami, H.; Imajo, S.; Ito, A.; Kakutani, S.; Shibata, H.; Sumida, M.; Tanaka, T.; Niwata, S.; Saitoh, M.; Kiso, Y.; Miyazaki, M.; Okunishi, H.; Urata, H.; Arakawa, K. Substituted 3-phenylsulfonylquinazoline-2,4-dione derivatives as novel nonpeptide inhibitors of human heart chymase (2000), Drug Des. Discov., 17, 69-84.
[Ferry 2001] Ferry, G.; Gillet, L.; Bruneau, V.; Banales, J.M.; Beauverger, P.; Coge, F.; Galizzi, J.P.; Scalbert, E.; Okamoto, T.; Urata, H.; Boutin, J.A. Development of new assays and improved procedures for the purification of recombinant human chymase (2001), Eur. J. Biochem., 268, 5885-5893.
[Solivan 2002] Solivan, S.; Selwood, T.; Wang, Z.M.; Schechter, N.M. Evidence for diversity of substrate specificity among members of the chymase family of serine proteases (2002), FEBS Lett., 512, 133-138.
[Tani 2004] Tani, M.; Gyobu, Y.; Sasaki, T.; Takenouchi, O.; Kawamura, T.; Kamimura, T.; Harada, T. SF2809 compounds, novel chymase inhibitors from Dactylosporangium sp. 1. Taxonomy, fermentation, isolation and biological properties (2004), J. Antibiot., 57, 83-88.
[Akahoshi 2001b] Akahoshi, F.; Ashimori, A.; Sakashita, H.; Yoshimura, T.; Imada, T.; Nakajima, M.; Mitsutomi, N.; Kuwahara, S.; Ohtsuka, T.; Fukaya, C.; Miyazaki, M.; Nakamura, N. Synthesis, structure-activity relationships, and pharmacokinetic profiles of nonpeptidic alpha-keto heterocycles as novel inhibitors of human chymase (2001), J. Med. Chem., 44, 1286-1296.
[Akahoshi 2001c] Akahoshi, F.; Ashimori, A.; Sakashita, H.; Yoshimura, T.; Eda, M.; Imada, T.; Nakajima, M.; Mitsutomi, N.; Kuwahara, S.; Ohtsuka, T.; Fukaya, C.; Miyazaki, M.; Nakamura, N. Synthesis, structure-activity relationships, and pharmacokinetic profiles of nonpeptidic difluoromethylene ketones as novel inhibitors of human chymase (2001), J. Med. Chem., 44, 1297-1304.
[Lockhart 2005] Lockhart, B.E.; Vencill, J.R.; Felix, C.M.; Johnson, D.A. Recombinant human mast-cell chymase: an improved procedure for expression in Pichia pastoris and purification of the highly active enzyme (2005), Biotechnol. Appl. Biochem., 41, 89-95.
[Schiemann 2006] Schiemann, F.; Grimm, T.A.; Hoch, J.; Gross, R.; Lindner, B.; Petersen, F.; Bulfone-Paus, S.; Brandt, E. Mast cells and neutrophils proteolytically activate chemokine precursor CTAP-III and are subject to counterregulation by PF-4 through inhibition of chymase and cathepsin G (2006), Blood, 107, 2234-2242.
[Anon 2005] Anon, A. Immunogold ultrastructural techniques to identify subcellular sites of chymase, Charcot-Leyden crystal protein, and histamine in basophils and mast cells (2005), Chem. Immunol. Allergy, 85; 89-97, 319-344.
[Maruichi 2004] Maruichi, M.; Oku, H.; Takai, S.; Muramatsu, M.; Sugiyama, T.; Imamura, Y.; Minami, M.; Ueki, M.; Satoh, B.; Sakaguchi, M.; Miyazaki, M.; Ikeda, T. Measurement of activities in two different angiotensin II generating systems, chymase and angiotensin-converting enzyme, in the vitreous fluid of vitreoretinal diseases: a possible involvement of chymase in the pathogenesis of macular hole patients (2004), Curr. Eye Res., 29, 321-325.
[Riekki 2004] Riekki, R.; Harvima, I.T.; Jukkola, A.; Risteli, J.; Oikarinen, A. The production of collagen and the activity of mast-cell chymase increase in human skin after irradiation therapy (2004), Exp. Dermatol., 13, 364-371.
[Tchougounova 2005] Tchougounova, E.; Lundequist, A.; Fajardo, I.; Winberg, J.O.; Abrink, M.; Pejler, G. A key role for mast cell chymase in the activation of pro-matrix metalloprotease-9 and pro-matrix metalloprotease-2 (2005), J. Biol. Chem., 280, 9291-9296.
[Orito 2004] Orito, K.; Suzuki, Y.; Matsuda, H.; Shirai, M.; Akahori, F. Chymase is activated in the pulmonary inflammation and fibrosis induced by paraquat in hamsters (2004), Tohoku J. Exp. Med., 203, 287-294.
[Heikkilae 2008] Heikkilae, H.M.; Laetti, S.; Leskinen, M.J.; Hakala, J.K.; Kovanen, P.T.; Lindstedt, K.A. Activated mast cells induce endothelial cell apoptosis by a combined action of chymase and tumor necrosis factor-alpha (2008), Arterioscler. Thromb. Vasc. Biol., 28, 309-314.
[Tanaka 2007] Tanaka, T.; Muto, T.; Maruoka, H.; Imajo, S.; Fukami, H.; Tomimori, Y.; Fukuda, Y.; Nakatsuka, T. Identification of 6-substituted 4-arylsulfonyl-1,4-diazepane-2,5-diones as a novel scaffold for human chymase inhibitors (2007), Bioorg. Med. Chem. Lett., 17, 3431-3434.
[Maruoka 2007] Maruoka, H.; Muto, T.; Tanaka, T.; Imajo, S.; Tomimori, Y.; Fukuda, Y.; Nakatsuka, T. Development of 6-benzyl substituted 4-aminocarbonyl-1,4-diazepane-2,5-diones as orally active human chymase inhibitors (2007), Bioorg. Med. Chem. Lett., 17, 3435-3439.
[Bacani 2006] Bacani, C.; Frishman, W.H. Chymase: a new pharmacologic target in cardiovascular disease (2006), Cardiol. Rev., 14, 187-193.
[Furubayashi 2008] Furubayashi, K.; Takai, S.; Jin, D.; Inagaki, S.; Kimura, M.; Nishimoto, M.; Fukumoto, H.; Tanaka, K.; Katsumata, T.; Miyazaki, M. Chymase activates promatrix metalloproteinase-9 in human abdominal aortic aneurysm (2008), Clin. Chim. Acta, 388, 214-216.
[Terakawa 2006] Terakawa, M.; Tomimori, Y.; Goto, M.; Fukuda, Y. Mast cell chymase induces expression of chemokines for neutrophils in eosinophilic EoL-1 cells and mouse peritonitis eosinophils (2006), Eur. J. Pharmacol., 538, 175-181.
[Leskinen 2006] Leskinen, M.J.; Heikkilae, H.M.; Speer, M.Y.; Hakala, J.K.; Laine, M.; Kovanen, P.T.; Lindstedt, K.A. Mast cell chymase induces smooth muscle cell apoptosis by disrupting NF-kappaB-mediated survival signaling (2006), Exp. Cell Res., 312, 1289-1298.
[Gallwitz 2006] Gallwitz, M.; Hellman, L. Rapid lineage-specific diversification of the mast cell chymase locus during mammalian evolution (2006), Immunogenetics, 58, 641-654.
[Gallwitz 2007] Gallwitz, M.; Enoksson, M.; Hellman, L. Expression profile of novel members of the rat mast cell protease (rMCP)-2 and (rMCP)-8 families, and functional analyses of mouse mast cell protease (mMCP)-8 (2007), Immunogenetics, 59, 391-405.
[Caughey 2007] Caughey, G.H. Mast cell tryptases and chymases in inflammation and host defense (2007), Immunol. Rev., 217, 141-154.
[Hirata 2007] Hirata, K.; Sugama, Y.; Ikura, Y.; Ohsawa, M.; Inoue, Y.; Yamamoto, S.; Kitaichi, M.; Ueda, M. Enhanced mast cell chymase expression in human idiopathic interstitial pneumonia (2007), Int. J. Mol. Med., 19, 565-570.
[Zanini 2007] Zanini, A.; Chetta, A.; Saetta, M.; Baraldo, S.; DIppolito, R.; Castagnaro, A.; Neri, M.; Olivieri, D. Chymase-positive mast cells play a role in the vascular component of airway remodeling in asthma (2007), J. Allergy Clin. Immunol., 120, 329-333.
[Caughey 2008] Caughey, G.H.; Beauchamp, J.; Schlatter, D.; Raymond, W.W.; Trivedi, N.N.; Banner, D.; Mauser, H.; Fingerle, J. Guinea pig chymase is leucine-specific: A novel example of functional plasticity in the chymase/granzyme family of serine peptidases (2008), J. Biol. Chem., 283, 13943-13951.
[Omoto 2006] Omoto, Y.; Tokime, K.; Yamanaka, K.; Habe, K.; Morioka, T.; Kurokawa, I.; Tsutsui, H.; Yamanishi, K.; Nakanishi, K.; Mizutani, H. Human mast cell chymase cleaves pro-IL-18 and generates a novel and biologically active IL-18 fragment (2006), J. Immunol., 177, 8315-8319.
[Lee-Rueckert 2008] Lee-Rueckert, M.; Vikstedt, R.; Metso, J.; Jauhiainen, M.; Kovanen, P.T. Association of cholesteryl ester transfer protein with HDL particles reduces its proteolytic inactivation by mast cell chymase (2008), J. Lipid Res., 49, 358-368.
[Greco 2007] Greco, M.N.; Hawkins, M.J.; Powell, E.T.; Almond, H.R.; de Garavilla, L.; Hall, J.; Minor, L.K.; Wang, Y.; Corcoran, T.W.; Di Cera, E.; Cantwell, A.M.; Savvides, S.N.; Damiano, B.P.; Maryanoff, B.E. Discovery of potent, selective, orally active, nonpeptide inhibitors of human mast cell chymase (2007), J. Med. Chem., 50, 1727-1730.
[Miyazaki 2006a] Miyazaki, M.; Takai, S. Tissue angiotensin II generating system by angiotensin-converting enzyme and chymase (2006), J. Pharmacol. Sci., 100, 391-397.
[Jin 2007] Jin, D.; Ueda, H.; Takai, S.; Muramatsu, M.; Furubayashi, K.; Ibaraki, T.; Kishi, K.; Katsuoka, Y.; Miyazaki, M. Roles of chymase in stenosis occurring after polytetrafluoroethylene graft implantations (2007), Life Sci., 81, 1291-1300.
[Sharma 2007] Sharma, R.; Prasad, V.; McCarthy, E.T.; Savin, V.J.; Dileepan, K.N.; Stechschulte, D.J.; Lianos, E.; Wiegmann, T.; Sharma, M. Chymase increases glomerular albumin permeability via protease-activated receptor-2 (2007), Mol. Cell. Biochem., 297, 161-169.
[Zhao 2008] Zhao, X.Y.; Zhao, L.Y.; Zheng, Q.S.; Su, J.L.; Guan, H.; Shang, F.J.; Niu, X.L.; He, Y.P.; Lu, X.L. Chymase induces profibrotic response via transforming growth factor-beta1/Smad activation in rat cardiac fibroblasts (2008), Mol. Cell. Biochem., 310, 159-166.
[Reimer 2008] Reimer, J.M.; Enoksson, M.; Samollow, P.B.; Hellman, L. Extended substrate specificity of opossum chymase - Implications for the origin of mast cell chymases (2008), Mol. Immunol., 45, 2116-2125.
[Andersson 2008a] Andersson, M.K.; Pemberton, A.D.; Miller, H.R.; Hellman, L. Extended cleavage specificity of mMCP-1, the major mucosal mast cell protease in mouse - High specificity indicates high substrate selectivity (2008), Mol. Immunol., 45, 2548-2558.
[Andersson 2008b] Andersson, M.K.; Karlson, U.; Hellman, L. The extended cleavage specificity of the rodent beta-chymases rMCP-1 and mMCP-4 reveal major functional similarities to the human mast cell chymase (2008), Mol. Immunol., 45, 766-775.
[Miyazaki 2006b] Miyazaki, M.; Takai, S.; Jin, D.; Muramatsu, M. Pathological roles of angiotensin II produced by mast cell chymase and the effects of chymase inhibition in animal models (2006), Pharmacol. Ther., 112, 668-676.
[Wang 2007] Wang, Y.; Gu, Y.; Zhang, Y.; Lewis, D.F.; Alexander, J.S.; Granger, D.N. Increased chymotrypsin-like protease (chymase) expression and activity in placentas from women with preeclampsia (2007), Placenta, 28, 263-269.
[Vaali 2006] Vaali, K.; Puumalainen, T.J.; Lehto, M.; Wolff, H.; Rita, H.; Alenius, H.; Palosuo, T. Murine model of food allergy after epicutaneous sensitization: role of mucosal mast cell protease-1 (2006), Scand. J. Gastroenterol., 41, 1405-1413.
[Chen 2010a] Chen, W.; Yu, M.H.; Li, Y.M.; Chen, W.J.; Xia, Y.P. Beneficial effects of astragalus polysaccharides treatment on cardiac chymase activities and cardiomyopathy in diabetic hamsters (2010), Acta Diabetol., 47 Suppl. 1, 35-46.
[Inoue 2008] Inoue, N.; Muramatsu, M.; Jin, D.; Takai, S.; Hayashi, T.; Katayama, H.; Kitaura, Y.; Tamai, H.; Miyazaki, M. Effects of chymase inhibitor on angiotensin II-induced abdominal aortic aneurysm development in apolipoprotein E-deficient mice (2008), Atherosclerosis, 204, 359-364.
[Belkowski 2008] Belkowski, S.M.; Masucci, J.; Mahan, A.; Kervinen, J.; Olson, M.; de Garavilla, L.; DAndrea, M.R. Cleaved SLPI, a novel biomarker of chymase activity (2008), Biol. Chem., 389, 1219-1224.
[Prosser 2009] Prosser, H.C.; Forster, M.E.; Richards, A.M.; Pemberton, C.J. Cardiac chymase converts rat proAngiotensin-12 (PA12) to angiotensin II: effects of PA12 upon cardiac haemodynamics (2009), Cardiovasc. Res., 82, 40-50.
[Terakawa 2008] Terakawa, M.; Fujieda, Y.; Tomimori, Y.; Muto, T.; Tanaka, T.; Maruoka, H.; Nagahira, K.; Ogata, A.; Nakatsuka, T.; Fukuda, Y. Oral chymase inhibitor SUN13834 ameliorates skin inflammation as well as pruritus in mouse model for atopic dermatitis (2008), Eur. J. Pharmacol., 601, 186-191.
[Cristovam 2008] Cristovam, P.C.; Arnoni, C.P.; de Andrade, M.C.; Casarini, D.E.; Pereira, L.G.; Schor, N.; Boim, M.A. ACE-dependent and chymase-dependent angiotensin II generation in normal and glucose-stimulated human mesangial cells (2008), Exp. Biol. Med., 233, 1035-1043.
[Magnusson 2009] Magnusson, S.E.; Pejler, G.; Kleinau, S.; Abrink, M. Mast cell chymase contributes to the antibody response and the severity of autoimmune arthritis (2009), FASEB J., 23, 875-882.
[Wong 2009] Wong, C.K.; Ng, S.S.; Lun, S.W.; Cao, J.; Lam, C.W. Signalling mechanisms regulating the activation of human eosinophils by mast-cell-derived chymase: implications for mast cell-eosinophil interaction in allergic inflammation (2009), Immunology, 126, 579-587.
[Andersson 2009] Andersson, M.K.; Enoksson, M.; Gallwitz, M.; Hellman, L. The extended substrate specificity of the human mast cell chymase reveals a serine protease with well-defined substrate recognition profile (2009), Int. Immunol., 21, 95-104.
[Firth 2008] Firth, J.D.; Uitto, V.J.; Putnins, E.E. Mechanical induction of an epithelial cell chymase associated with wound edge migration (2008), J. Biol. Chem., 283, 34983-34993.
[Sugimoto 2008] Sugimoto, M.; Furuta, T.; Kodaira, C.; Nishino, M.; Yamade, M.; Ikuma, M.; Sugimura, H.; Hishida, A. Polymorphisms of matrix metalloproteinase-7 and chymase are associated with susceptibility to and progression of gastric cancer in Japan (2008), J. Gastroenterol., 43, 751-761.
[Hossny 2008] Hossny, E.M.; Amr, N.H.; Elsayed, S.B.; Nasr, R.A.; Ibraheim, E.M. Association of polymorphisms in the mast cell chymase gene promoter region (-1903 g/A) and (TG)n(GA)m repeat downstream of the gene with bronchial asthma in children (2008), J. Investig. Allergol. Clin. Immunol., 18, 376-381.
[Guillabert 2008] Guillabert, A.; Wittamer, V.; Bondue, B.; Godot, V.; Imbault, V.; Parmentier, M.; Communi, D. Role of neutrophil proteinase 3 and mast cell chymase in chemerin proteolytic regulation (2008), J. Leukoc. Biol., 84, 1530-1538.
[Simard 2009] Simard, E.; Jin, D.; Takai, S.; Miyazaki, M.; Brochu, I.; DOrleans-Juste, P. Chymase-dependent conversion of Big endothelin-1 in the mouse in vivo (2009), J. Pharmacol. Exp. Ther., 328, 540-548.
[Amano 2009] Amano, N.; Takai, S.; Jin, D.; Ueda, K.; Miyazaki, M. Possible roles of mast cell-derived chymase for skin rejuvenation (2009), Lasers Med. Sci., 24, 223-229.
[McEuen 2008] McEuen, A.R.; Walls, A.F. Purification and characterization of mast cell tryptase and chymase from human tissues (2008), Methods Mol. Med., 138, 299-317.
[Togawa 2009] Togawa, H.; Nakanishi, K.; Shima, Y.; Obana, M.; Sako, M.; Nozu, K.; Tanaka, R.; Iijima, K.; Yoshikawa, N. Increased chymase-positive mast cells in children with crescentic glomerulonephritis (2009), Pediatr. Nephrol., 24, 1071-1075.
[DOrleans-Juste 2008] DOrleans-Juste, P.; Houde, M.; Rae, G.A.; Bkaily, G.; Carrier, E.; Simard, E. Endothelin-1 (1-31): from chymase-dependent synthesis to cardiovascular pathologies (2008), Vascul. Pharmacol., 49, 51-62.
[Belkowski 2009] Belkowski, S.M.; Boot, J.D.; Mascelli, M.A.; Diamant, Z.; de Garavilla, L.; Hertzog, B.; Polkovitch, D.; Towers, M.; Batheja, A.; D’Andrea, M.R. Cleaved secretory leucocyte protease inhibitor as a biomarker of chymase activity in allergic airway disease (2009), Clin. Exp. Allergy, 39, 1179-1186.
[Tashiro 2010] Tashiro, K.; Takai, S.; Jin, D.; Yamamoto, H.; Komeda, K.; Hayashi, M.; Tanaka, K.; Tanigawa, N.; Miyazaki, M. Chymase inhibitor prevents the nonalcoholic steatohepatitis in hamsters fed a methionine- and choline-deficient diet (2010), Hepatol. Res., 40, 514-523.
[Wei 2010] Wei, C.C.; Hase, N.; Inoue, Y.; Bradley, E.W.; Yahiro, E.; Li, M.; Naqvi, N.; Powell, P.C.; Shi, K.; Takahashi, Y.; Saku, K.; Urata, H.; Dellitalia, L.J.; Husain, A. Mast cell chymase limits the cardiac efficacy of Ang I-converting enzyme inhibitor therapy in rodents (2010), J. Clin. Invest., 120, 1229-1239.
[Chen 2010b] Chen, W.; Li, Y.M.; Yu, M.H. Astragalus polysaccharides inhibited diabetic cardiomyopathy in hamsters depending on suppression of heart chymase activation (2010), J. Diabetes Complicat., 24, 199-208.
[Takai 2009] Takai, S.; Jin, D.; Ohzu, M.; Tanaka, K.; Miyazaki, M. Chymase inhibition provides pancreatic islet protection in hamsters with streptozotocin-induced diabetes (2009), J. Pharmacol. Sci., 110, 459-465.
[Kawarai 2010] Kawarai, S.; Masuda, K.; Ohmori, K.; Matsuura, S.; Yasuda, N.; Nagata, M.; Sakaguchi, M.; Tsujimoto, H. Cultivation and characterization of canine skin-derived mast cells (2010), J. Vet. Med. Sci., 72, 131-140.
[Bot 2011] Bot, I.; Bot, M.; van Heiningen, S.H.; van Santbrink, P.J.; Lankhuizen, I.M.; Hartman, P.; Gruener, S.; Hilpert, H.; van Berkel, T.J.; Fingerle, J.; Biessen, E.A. Mast cell chymase inhibition reduces atherosclerotic plaque progression and improves plaque stability in ApoE-/- mice (2011), Cardiovasc. Res., 89, 244-252.
[Andersson 2010] Andersson, M.K.; Thorpe, M.; Hellman, L. Arg143 and Lys192 of the human mast cell chymase mediate the preference for acidic amino acids in position P2 of substrates (2010), FEBS J., 277, 2255-2267.
[Korkmaz 2011] Korkmaz, B.; Jegot, G.; Lau, L.C.; Thorpe, M.; Pitois, E.; Juliano, L.; Walls, A.F.; Hellman, L.; Gauthier, F. Discriminating between the activities of human cathepsin G and chymase using fluorogenic substrates (2011), FEBS J., 278, 2635-2646.
[Gallwitz 2010] Gallwitz, M.; Enoksson, M.; Thorpe, M.; Ge, X.; Hellman, L. The extended substrate recognition profile of the dog mast cell chymase reveals similarities and differences to the human chymase (2010), Int. Immunol., 22, 421-431.
[Akahoshi 2011] Akahoshi, M.; Song, C.H.; Piliponsky, A.M.; Metz, M.; Guzzetta, A.; Abrink, M.; Schlenner, S.M.; Feyerabend, T.B.; Rodewald, H.R.; Pejler, G.; Tsai, M.; Galli, S.J. Mast cell chymase reduces the toxicity of Gila monster venom, scorpion venom, and vasoactive intestinal polypeptide in mice (2011), J. Clin. Invest., 121, 4180-4191.
[Piliponsky 2012] Piliponsky, A.M.; Chen, C.C.; Rios, E.J.; Treuting, P.M.; Lahiri, A.; Abrink, M.; Pejler, G.; Tsai, M.; Galli, S.J. The chymase mouse mast cell protease 4 degrades TNF, limits inflammation, and promotes survival in a model of sepsis (2012), Am. J. Pathol., 181, 875-886.
[Nabe 2013] Nabe, T.; Kijitani, Y.; Kitagawa, Y.; Sakano, E.; Ueno, T.; Fujii, M.; Nakao, S.; Sakai, M.; Takai, S. Involvement of chymase in allergic conjunctivitis of guinea pigs (2013), Exp. Eye Res., 113, 74-79.
[Kosanovic 2013] Kosanovic, D.; Dahal, B.K.; Wygrecka, M.; Reiss, I.; Guenther, A.; Ghofrani, H.A.; Weissmann, N.; Grimminger, F.; Seeger, W.; Schermuly, R.T.; Banat, G.A. Mast cell chymase: an indispensable instrument in the pathological symphony of idiopathic pulmonary fibrosis? (2013), Histol. Histopathol., 28, 691-699.
[Dong 2014] Dong, X.; Zhang, C.; Ma, S.; Wen, H. Mast cell chymase in keloid induces profibrotic response via transforming growth factor-beta1/Smad activation in keloid fibroblasts (2014), Int. J. Clin. Exp. Pathol., 7, 3596-3607.
[Roy 2014] Roy, A.; Ganesh, G.; Sippola, H.; Bolin, S.; Sawesi, O.; Dagaelv, A.; Schlenner, S.M.; Feyerabend, T.; Rodewald, H.R.; Kjellen, L.; Hellman, L.; Abrink, M. Mast cell chymase degrades the alarmins heat shock protein 70, biglycan, HMGB1, and interleukin-33 (IL-33) and limits danger-induced inflammation (2014), J. Biol. Chem., 289, 237-250.
[Reber 2014] Reber, L.L.; Daubeuf, F.; Pejler, G.; Abrink, M.; Frossard, N. Mast cells contribute to bleomycin-induced lung inflammation and injury in mice through a chymase/mast cell protease 4-dependent mechanism (2014), J. Immunol., 192, 1847-1854.
[Houde 2013] Houde, M.; Jamain, M.D.; Labonte, J.; Desbiens, L.; Pejler, G.; Gurish, M.; Takai, S.; DOrleans-Juste, P. Pivotal role of mouse mast cell protease 4 in the conversion and pressor properties of Big-endothelin-1 (2013), J. Pharmacol. Exp. Ther., 346, 31-37.
[Takai 2012] Takai, S.; Jin, D.; Miyazaki, M. Multiple mechanisms for the action of chymase inhibitors (2012), J. Pharmacol. Sci., 118, 311-316.
[Beghdadi 2013] Beghdadi, W.; Madjene, L.C.; Claver, J.; Pejler, G.; Beaudoin, L.; Lehuen, A.; Daugas, E.; Blank, U. Mast cell chymase protects against renal fibrosis in murine unilateral ureteral obstruction (2013), Kidney Int., 84, 317-326.
[Waern 2013] Waern, I.; Lundequist, A.; Pejler, G.; Wernersson, S. Mast cell chymase modulates IL-33 levels and controls allergic sensitization in dust-mite induced airway inflammation (2013), Mucosal Immunol., 6, 911-920.
[de Souza 2012] de Souza, D.A.; Toso, V.D.; Campos, M.R.; Lara, V.S.; Oliver, C.; Jamur, M.C. Expression of mast cell proteases correlates with mast cell maturation and angiogenesis during tumor progression (2012), PLoS ONE, 7, e40790.
[Ahooghalandari 2013] Ahooghalandari, P.; Hanke, N.; Thorpe, M.; Witte, A.; Messinger, J.; Hellman, L. Mutations in Arg143 and Lys192 of the human mast cell chymase markedly affect the activity of five potent human chymase inhibitors (2013), PLoS ONE, 8, e65988.
[Smith 2014] Smith, E.T.; Perry, E.T.; Sears, M.B.; Johnson, D.A. Expression of recombinant human mast cell chymase with Asn-linked glycans in glycoengineered Pichia pastoris (2014), Protein Expr. Purif., 102, 69-75.
[Wang 2012] Wang, Y.; Shi, G.P. Mast cell chymase and tryptase in abdominal aortic aneurysm formation (2012), Trends Cardiovasc. Med., 22, 150-155.
[Dubey 2016] Dubey, A.; Marabotti, A.; Ramteke, P.W.; Facchiano, A. Interaction of human chymase with ginkgolides, terpene trilactones of Ginkgo biloba investigated by molecular docking simulations (2016), Biochem. Biophys. Res. Commun., 473, 449-454 .
[Chu 2019] Chu, Y.; Wang, J.; Zhou, X. Mast cell chymase in synovial fluid of collagen-induced-arthritis rats regulates gelatinase release and promotes synovial fibroblasts proliferation via FAK/p21 signaling pathway (2019), Biochem. Biophys. Res. Commun., 514, 336-343 .
[de Souza Junior 2015] de Souza Junior, D.A.; Santana, A.C.; da Silva, E.Z.; Oliver, C.; Jamur, M.C. The role of mast cell specific chymases and tryptases in tumor angiogenesis (2015), BioMed Res. Int., 2015, 142359 .
[Futamura-Takahashi 2018] Futamura-Takahashi, J.; Tanaka, T.; Sugawara, H.; Iwashita, S.; Imajo, S.; Oyama, Y.; Muto, T. Structure-based design, synthesis, and binding mode analysis of novel and potent chymase inhibitors (2018), Bioorg. Med. Chem. Lett., 28, 188-192 .
[Lipitsae 2019] Lipitsae, T.; Siiskonen, H.; Naukkarinen, A.; Harvima, I.T. Mast cell chymase degrades fibrinogen and fibrin (2019), Br. J. Dermatol., 181, 296-303 .
[Fu 2019] Fu, Z.; Akula, S.; Thorpe, M.; Chahal, G.; de Garavilla, L.; Kervinen, J.; Hellman, L. Extended cleavage specificity of sheep mast cell protease-2 A classical chymase with preference to aromatic P1 substrate residues (2019), Dev. Comp. Immunol., 92, 160-169 .
[Gendrin 2018] Gendrin, C.; Shubin, N.J.; Boldenow, E.; Merillat, S.; Clauson, M.; Power, D.; Doran, K.S.; Abrink, M.; Pejler, G.; Rajagopal, L.; Piliponsky, A.M. Mast cell chymase decreases the severity of group B Streptococcus infections (2018), J. Allergy Clin. Immunol., 142, 120-129.e6 .
[Sansoe 2016] Sansoe, G.; Aragno, M.; Mastrocola, R.; Mengozzi, G.; Novo, E.; Parola, M. Role of chymase in the development of liver cirrhosis and its complications experimental and human data (2016), PLoS ONE, 11, e0162644 .
[Thorpe 2018] Thorpe, M.; Fu, Z.; Albat, E.; Akula, S.; de Garavilla, L.; Kervinen, J.; Hellman, L. Extended cleavage specificities of mast cell proteases 1 and 2 from golden hamster Classical chymase and an elastolytic protease comparable to rat and mouse MCP-5 (2018), PLoS ONE, 13, e0207826 .
[Chang 2018] Chang, H.; Sun, Y.; Yeh, F.; Tseng, I.; Chang, C.; Lin, C. Detection of chymase activity using a specific peptide probe conjugated onto gold nanoparticles (2018), RSC Adv., 8, 29013-29021 .